A KEGG ortholog group

Pathways
Salmonella infection (map05132)

Networks
Salmonella (nt06181)
Salmonella PipB2 to microtubule plus-end directed transport (N01299)

The ortholog described above: secreted effector protein PipB2
KEGG ortholog K15352
Symbol: pipB2

Cross-references
COG: COG1357

References
Haraga A et al. Salmonellae interplay with host cells. Nat Rev Microbiol 6:53-66 (2008) PMID:18026123
Henry T et al. The Salmonella effector protein PipB2 is a linker for kinesin-1. Proc Natl Acad Sci U S A 103:13497-502 (2006) PMID:16938850
